Curated chemical-gene interactions, Comparative Toxicogenomics Database
Organism: Mus musculus

Interactions in context:
- the compound inhibits the reaction [TNF protein results in increased expression of NFKB1 protein] (PMID 10416616)
- the compound inhibits the reaction [TNF protein results in increased expression of RELA protein] (PMID 10416616)

Compound: cyclopropapyrroloindole (MeSH C110747)
